5 reactions in ModelSEED biochemistry, ordered through shared intermediates.

1. UDP-galactose:myo-inositol 3-alpha-D-galactosyltransferase (rxn00888): UDP-galactose + L-Inositol <=> UDP + H+ + Galactinol. EC 2.4.1.123; dG'0 -1.3 +/- 0.7 kcal/mol (eQuilibrator)
2. 1-alpha-D-Galactosyl-myo-inositol:sucrose 6-alpha-D-galactosyltransferase (rxn01738): Sucrose + Galactinol <=> L-Inositol + Melitose. EC 2.4.1.82; dG'0 -0.8 +/- 1.8 kcal/mol (dGPredictor)
3. raffinose:raffinose 3F-alpha-D-galactosyltransferase (rxn13958): 2 Melitose <=> Sucrose + 3F-alpha-D-Galactosylraffinose. EC 2.4.1.166
4. RXN-11490.c (rxn21869): 2 Melitose <=> Sucrose + lychnose. EC 2.4.1.166
5. unnamed reaction (rxn46403): L-Inositol + UDP-D-galactopyranose <=> UDP + H+ + Galactinol. EC 2.4.1.123; dG'0 -1.8 +/- 0.5 kcal/mol (eQuilibrator)

The MetaCyc pathway above is lychnose and isolychnose biosynthesis.
Classes: Oligosaccharide Biosynthesis; Carbohydrate Biosynthesis